Phospholipid metabolism in Macrococcoides caseolyticum (strain JCSC5402) (Macrococcus caseolyticus)

Class: Lipid metabolism

Member: Phosphate acyltransferase, gene plsX (MCCL_0814), UniProt B9EBB0, EC 2.3.1.274
  a fatty acyl-[ACP] + phosphate = an acyl phosphate + holo-[ACP] [RHEA:42292]
  Location: Cytoplasm
  Evidence for the pathway: by sequence model
Member: Glycerol-3-phosphate acyltransferase, gene plsY (MCCL_1010), UniProt B9EBV6, EC 2.3.1.275
  an acyl phosphate + sn-glycerol 3-phosphate = a 1-acyl-sn-glycero-3-phosphate + phosphate [RHEA:34075]
  Location: Cell membrane; Multi-pass membrane protein
  Function: Catalyzes the transfer of an acyl group from acyl-phosphate (acyl-PO(4)) to glycerol-3-phosphate (G3P) to form lysophosphatidic acid (LPA). This enzyme utilizes acyl-phosphate as fatty acyl donor, but not acyl-CoA or acyl-ACP.
  Evidence for the pathway: by sequence model
